Regulator: BRD4
Type: protein
Organism: Homo sapiens
Identifier: O60885
Protein name: Bromodomain-containing protein 4

Targets:
BRD4 up-regulates the activity of EP300 by binding. PMID 32544088
BRD4 up-regulates the activity of P-TEFb (complex) by binding. PMID 16109377
BRD4 up-regulates POLR2A by phosphorylation at Ser1616. PMID 22509028
BRD4 destabilizes MYC by phosphorylation at Thr58. PMID 32482868
BRD4 increases the expression of KDM5C by transcriptional regulation (indirect). PMID 30921702